pyrene
Cyprinodon variegatus, Comparative Toxicogenomics Database, MeSH C030984

Pyrene results in increased expression of mRNA:
- CYP1A1, VEGFAB (PMID 17962083)
